CYANATE HYDRATASE (Cyanate hydratase, cynS, UniProt P00816)

Organism: Escherichia coli K-12
EC: 4.2.1.104

Function
Involved in cyanate hydratase activity. Catalyzes the reaction of cyanate with bicarbonate to produce ammonia and carbon dioxide.

Reactions catalysed
Hydrogen carbonate + Cyanate + Hydrogen Ion => Carbamic acid
Hydrogen carbonate + Cyanate + Hydrogen Ion => Carbon dioxide + Carbamic acid